E3 ubiquitin-protein ligase ZFP91
KEGG ortholog K25175
Symbol: ZFP91
EC: 2.3.2.27

Functional classification
* KEGG Orthology (KO) > Brite Hierarchies > Protein families: genetic information processing > Ubiquitin system
* Enzymes > 2. Transferases > 2.3  Acyltransferases > 2.3.2  Aminoacyltransferases > 2.3.2.27  RING-type E3 ubiquitin transferase
* Ubiquitin system > Ubiquitin ligases (E3) > Single Ring-finger type E3 > Other single Ring-finger type E3

Genes in model organisms
* Homo sapiens (human): ZFP91
* Mus musculus (house mouse): Zfp91
* Rattus norvegicus (rat): Zfp91
* Danio rerio (zebrafish): zfp91

References
* Unoki M et al. Identification of a novel human gene, ZFP91, involved in acute myelogenous leukemia. Int J Oncol 22:1217-23 (2003) PMID:12738986
